EC 6.3.4.14: biotin carboxylase (BRENDA) (part 2 of 4)
Reaction: ATP + [biotin carboxyl-carrier protein]-biotin-N6-L-lysine + hydrogencarbonate- = ADP + phosphate + [biotin carboxyl-carrier protein]-carboxybiotin-N6-L-lysine
kcat in Escherichia coli: 0.0012 s-1 for ATP (25°C, wild-type enzyme, bicarbonate-dependent ATP hydrolysis in the absence of biotin) [Levert 2000]; 0.0017 s-1 for ATP (25°C, C230A mutant, bicarbonate-dependent ATP hydrolysis in the absence of biotin) [Levert 2000]; 0.00195 s-1 for ATP (25°C, K238Q mutant, bicarbonate-dependent ATP hydrolysis in the absence of biotin) [Levert 2000]; 0.513 s-1 for ATP (25°C, C230A mutant, biotin-dependent ATP hydrolysis) [Levert 2000]; 1.23 s-1 for ATP (25°C, wild-type enzyme, biotin-dependent ATP hydrolysis) [Levert 2000]; 1.05 s-1 for biotin (Vmax, free biotin) [Blanchard 1999c]; 16.68 s-1 for biotin-carboxyl-carrier protein (Vmax, C-terminal 87 amino acids of the biotinylated biotin-carboxyl-carrier protein) [Blanchard 1999c]; kinetic data [Sloane 2004]; 0.071 s-1 for ATP (biotin-dependent ATP hydrolysis, mutant enzyme E23R) [Shen 2006]; 0.075 s-1 for ATP (biotin-dependent ATP hydrolysis, mutant enzyme R19E) [Shen 2006]; 0.207 s-1 for ATP (biotin-dependent ATP hydrolysis, mutant enzyme F363A) [Shen 2006]; 0.228 s-1 for ATP (biotin-dependent ATP hydrolysis, wild-type enzyme) [Shen 2006]; 0.0019 s-1 for HCO3- (pH 8.5, mutant R338A) [Chou 2009]; 0.0025 s-1 for biotin (pH 7.4, mutant R338A) [Chou 2009]; 0.028 s-1 for biotin (pH 7.4, mutant E296A) [Chou 2009]; 0.034 s-1 for HCO3- (pH 8.5, mutant E296A) [Chou 2009]; 0.44 s-1 for HCO3- (pH 8.5, wild-type) [Chou 2009]; 0.58 s-1 for biotin (pH 7.4 wild-type) [Chou 2009]; 0.0016 s-1 for HCO3- (mutant G165V/G166V, pH 8.0, 25°C) [Bordelon 2009]; 0.0016 s-1 for HCO3- (mutant G166V, pH 8.0, 25°C) [Bordelon 2009]; 0.0025 s-1 for HCO3- (mutant G165V, pH 8.0, 25°C) [Bordelon 2009]; 0.0037 s-1 for biotin (mutant G166V, pH 8.0, 25°C) [Bordelon 2009]; 0.005 s-1 for biotin (mutant G165V, pH 8.0, 25°C) [Bordelon 2009]; 0.007 s-1 for biotin (mutant G165V/G166V, pH 8.0, 25°C) [Bordelon 2009]; 0.2 s-1 for ATP (mutant enzyme R16E, in 100 mM HEPES (pH 8.0), 5 mM MgCl2, at 30°C) [Chou 2011]; 0.3 s-1 for HCO3- (wild type enzyme, with 20 mM Mg-ATP, in 100 mM HEPES (pH 8.0), at 30°C) [Chou 2011]; 0.31 s-1 for HCO3- (wild type enzyme, with 1.5 mM Mg-ATP, in 100 mM HEPES (pH 8.0), at 30°C) [Chou 2011]; 0.32 s-1 for HCO3- (wild type enzyme, with 10 mM Mg-ATP, in 100 mM HEPES (pH 8.0), at 30°C) [Chou 2011]; 0.36 s-1 for ATP (wild type enzyme, in 100 mM HEPES (pH 8.0), 5 mM MgCl2, at 30°C) [Chou 2011]; 0.36 s-1 for HCO3- (wild type enzyme, with 7.5 mM Mg-ATP, in 100 mM HEPES (pH 8.0), at 30°C) [Chou 2011]
kcat/KM in Escherichia coli: 0.00006 mM-1 s-1 for biotin (pH 7.4, mutant R338A) [Chou 2009]; 0.0001 mM-1 s-1 for HCO3- (pH 8.5, mutant R338A) [Chou 2009]; 0.000594 mM-1 s-1 for HCO3- (pH 8.5, mutant E296A) [Chou 2009]; 0.00123 mM-1 s-1 for biotin (pH 7.4, mutant E296A) [Chou 2009]; 0.0165 mM-1 s-1 for biotin (pH 7.4 wild-type) [Chou 2009]; 0.0272 mM-1 s-1 for HCO3- (pH 8.5, wild-type) [Chou 2009]; 26 mM-1 s-1 for HCO3- (wild type enzyme, with 20 mM Mg-ATP, in 100 mM HEPES (pH 8.0), at 30°C) [Chou 2011]; 49 mM-1 s-1 for HCO3- (wild type enzyme, with 10 mM Mg-ATP, in 100 mM HEPES (pH 8.0), at 30°C) [Chou 2011]; 71 mM-1 s-1 for HCO3- (wild type enzyme, with 7.5 mM Mg-ATP, in 100 mM HEPES (pH 8.0), at 30°C) [Chou 2011]; 162 mM-1 s-1 for HCO3- (wild type enzyme, with 1.5 mM Mg-ATP, in 100 mM HEPES (pH 8.0), at 30°C) [Chou 2011]; 1667 mM-1 s-1 for ATP (mutant enzyme R16E, in 100 mM HEPES (pH 8.0), 5 mM MgCl2, at 30°C) [Chou 2011]; 3000 mM-1 s-1 for ATP (wild type enzyme, in 100 mM HEPES (pH 8.0), 5 mM MgCl2, at 30°C) [Chou 2011]
Function in Escherichia coli: physiological function (dimerization of the biotin carboxylase subunit is required for acetyl coenzyme A carboxylase activity in vivo) [Smith 2012]; metabolism (the biotin carboxylase subunit of acetyl-CoA carboxylase catalyzes the Mg2+-ATP-dependent carboxylation of biotin) [Chou 2011]
Variants in Escherichia coli: E211A (300fold decreased maximal velocity of the biotin-dependent ATPase reaction, 100fold decreased ATP synthesis reaction with carbamoyl phosphate and ADP, abolished substrate-induced synergism by biotin, kinetic data) [Blanchard 1999b]; E288A (300fold decreased maximal velocity of the biotin-dependent ATPase reaction, 100fold decreased ATP synthesis reaction with carbamoyl phosphate and ADP, abolished substrate-induced synergism by biotin, kinetic data) [Blanchard 1999b]; N290A (300fold decreased maximal velocity of the biotin-dependent ATPase reaction, 100fold decreased ATP synthesis reaction with carbamoyl phosphate and ADP, abolished substrate-induced synergism by biotin, kinetic data) [Blanchard 1999b]; R292A (300fold decreased maximal velocity of the biotin-dependent ATPase reaction, 100fold decreased ATP synthesis reaction with carbamoyl phosphate and ADP, abolished substrate-induced synergism by biotin, kinetic data) [Blanchard 1999b]; C230A (kinetic data, 50fold increased Km for ATP, no effect on the formation of carboxybiotin) [Levert 2000]; K238Q (kinetic data, 50fold increased Km for ATP, no formation of carboxybiotin) [Levert 2000]; K238A (ATP-binding residue, mutant with much decreased activity, kinetic data) [Kazuta 1998]; K238Q (ATP-binding residue, mutant with much decreased activity, kinetic data) [Kazuta 1998]; K238R (ATP-binding residue, mutant with much decreased activity, kinetic data) [Kazuta 1998]; E288K (mutant with completely abolished ability to hydrolyze ATP) [Thoden 2000]; E276Q (kinetic data, ATP binding residue, reduced maximal velocity, increased Km for ATP) [Sloane 2001]; H209A (kinetic data, ATP binding residue, reduced maximal velocity, increased Km for ATP) [Sloane 2001]; K116A (kinetic data, ATP binding residue, reduced maximal velocity, increased Km for ATP) [Sloane 2001]; K116Q (kinetic data, ATP binding residue, reduced maximal velocity, increased Km for ATP) [Sloane 2001]; K159Q (kinetic data, ATP binding residue, reduced maximal velocity, increased Km for ATP) [Sloane 2001]; E288K (completely inactive mutant, hybrid dimer composed of one subunit having the active site mutation and a second with a wild-type active site: 285fold decreased activity, reduced rate of fatty acid synthesis) [Janiyani 2001]; K238Q (hybrid dimer composed of one subunit having the active site mutation and a second with a wild-type active site: 94fold decreased activity, reduced rate of fatty acid synthesis) [Janiyani 2001]
Variants in Escherichia coli: N290A (hybrid dimer composed of one subunit having the active site mutation and a second with a wild-type active site: 28fold decreased activity, reduced rate of fatty acid synthesis) [Janiyani 2001]; R292A (hybrid dimer composed of one subunit having the active site mutation and a second with a wild-type active site: 39fold decreased activity, reduced rate of fatty acid synthesis) [Janiyani 2001]; M169K (kinetic data, 5fold lower catalytic efficiency than wild-type enzyme, negative cooperativity with respect to bicarbonate) [Sloane 2004]; N290A (active site mutant, negative cooperativity with respect to bicarbonate) [Sloane 2004]; R338Q (kinetic data, 100fold lower Vmax than wild-type enzyme, negative cooperativity with respect to bicarbonate) [Sloane 2004]; R338S (kinetic data, 140fold lower catalytic efficiency than wild-type enzyme, negative cooperativity with respect to bicarbonate) [Sloane 2004]; E23R (mutant enzyme is monomeric in solution, mutant shows 3fold loss in catalytic activity, mutant enzyme forms the correct dimer at high concentrations. kcat/Km for ATP-hydrolysis is 2.6fold lower than wild-type value) [Shen 2006]; F363A (mutant enzyme forms the correct dimer at high concentrations. kcat/Km for ATP-hydrolysis is identical to wild-type value) [Shen 2006]; R19E (mutant enzyme is monomeric in solution, mutant shows 3fold loss in catalytic activity. kcat/Km for ATP-hydrolysis is 2.5fold lower than wild-type value) [Shen 2006]; R366E (mutant enzyme shows no specific activity at 2.5 mM of enzyme and up to 800 mM of ATP) [Shen 2006]; R401E (mutant enzyme shows no specific activity at 2.5 mM of enzyme and up to 800 mM of ATP) [Shen 2006]; E288K (inactive active-site mutant) [Nilsson Lill 2008]; G165V (site-directed mutagenesis, the active site mutant has the residue of the Staphylococcus aureus enzyme and shows increased Km for ATP and 100fold decreased reaction velocity compared to the wild-type enzyme) [Mochalkin 2008]; G166V (site-directed mutagenesis, the active site mutant has the residue of the Staphylococcus aureus enzyme and shows increased Km for ATP and 100fold decreased reaction velocity compared to the wild-type enzyme) [Mochalkin 2008]; K116Q (site-directed mutagenesis, the phosphate binding site mutant has the residue of the Staphylococcus aureus enzyme and shows a 50fold increased Km for ATP compared to the wild-type enzyme) [Mochalkin 2008]; K159Q (site-directed mutagenesis, the active site mutant has the residue of the Staphylococcus aureus enzyme and shows a 90fold higher Km for ATP compared to the wild-type enzyme) [Mochalkin 2008]
Variants in Escherichia coli: R292A (site-directed mutagenesis, the mutant has a Km for ATP similar to the wild-type enzyme) [Mochalkin 2008]; E296A (50fold decrease in catalytic efficiency, crystallization data) [Chou 2009]; R338A (250fold decrease in catalytic efficiency) [Chou 2009]; H438P (decrease in sensitivity to inhibitors 6-(2,6-dibromophenyl)pyrido[2,3-d]pyrimidine-2,7-diamine and 6-(2,6-methoxyphenyl)pyrido[2,3-d]pyrimidine-2,7-diamine) [Miller 2009]; I437T (decrease in sensitivity to inhibitors 6-(2,6-dibromophenyl)pyrido[2,3-d]pyrimidine-2,7-diamine and 6-(2,6-methoxyphenyl)pyrido[2,3-d]pyrimidine-2,7-diamine) [Miller 2009]; G165V (the mutation does not affect the maximal velocity of a partial reaction, the bicarbonate-dependent ATPase activity. Km values for ATP increases over 40fold when compared with wild-type. The maximal velocity for the biotin-dependent ATPase activity, i.e. the complete reaction, decreases over 100fold) [Bordelon 2009]; G165V/G166V (the mutation does not affect the maximal velocity of a partial reaction, the bicarbonate-dependent ATPase activity. Km values for ATP increases over 40fold when compared with wild-type. The maximal velocity for the biotin-dependent ATPase activity, i.e. the complete reaction, decreases over 100fold) [Bordelon 2009]; G166V (the mutation does not affect the maximal velocity of a partial reaction, the bicarbonate-dependent ATPase activity. Km values for ATP increases over 40fold when compared with wild-type. The maximal velocity for the biotin-dependent ATPase activity, i.e. the complete reaction, decreases over 100fold) [Bordelon 2009]; E23R (the mutant protein has a kcat value about 30% that of the wild type enzyme) [Smith 2012]; F363A (the mutant has approximately 84% of the wild type activity) [Smith 2012]; R19E (the mutant has about half the activity of the wild type protein) [Smith 2012]; R16E (the mutant has a 2fold loss in catalytic activity compared with the wild type enzyme. The mutation significantly destabilizes the dimer) [Chou 2011]
Subunits in Escherichia coli: dimer (2 * 51000, SDS-PAGE) [Tipton 1988, Dimroth 1970]; dimer [Guchhait 1975, Thoden 2000, Tong 2013, Smith 2012, Chou 2011]; the acetyl-CoA carboxylase system is composed of 3 components: 1. biotin carboxylase, 2. carboxyltransferase, 3. carboxylcarrier protein [Guchhait 1975]; dimer (2 * 50000, SDS-PAGE) [Guchhait 1974b]; x * 49320, calculation from nucleotide sequence [Kondo 1991]; homodimer (2 * 50000) [Blanchard 1999b, Levert 2000, Blanchard 1999c, Sloane 2001]; x * 51000, SDS-PAGE [Kazuta 1998]; homodimer (2 * 50000, both subunits are required for activity and the two subunits must be in communication during enzyme function) [Janiyani 2001]; homodimer (2 * 50000, cooperativity between the subunits) [Sloane 2004]; dimer (wild-type enzyme, dimerization is not an absolute requirement for the catalytic activity of the Escherichia coli biotin carboxylase subunit) [Shen 2006]; monomer (mutant enzyme R19E and E23R are monomeric in solution) [Shen 2006]; dimer (homodimer) [Mochalkin 2008]; geometry of the consensus Met-Lys-Met, MKM, motif, and structure of the biotinoyl domain of BCCP, overview. Binding pattern and interacting surfaces for the biotinoyl domain with BirA, overview [Lee 2008]; homodimer [Novak 2011]; homodimer (2 * 50000, SDS-PAGE) [Broussard 2013]
Molecular weight in Escherichia coli: 51000 Da (2 * 51000, SDS-PAGE) [Tipton 1988, Dimroth 1970]; 95000 Da (gel filtration, analytical ultracentrifugation) [Guchhait 1975, Dimroth 1970]; 50000 Da (2 * 50000, SDS-PAGE) [Guchhait 1974b, Broussard 2013]; 49320 Da (x * 49320, calculation from nucleotide sequence) [Kondo 1991]; X-ray model of the enzyme. Those amino acid residues believed to form part of the active site pocket include His209-Glu211, His236-Glu241, Glu276, Ile287-Glu296, and Arg338 [Waldrop 1994b]; 50000 Da (2 * 50000) [Blanchard 1999b, Levert 2000, Blanchard 1999c, Sloane 2001]; 51000 Da (x * 51000, SDS-PAGE) [Kazuta 1998]; 50000 Da (2 * 50000, both subunits are required for activity and the two subunits must be in communication during enzyme function) [Janiyani 2001]; 50000 Da (2 * 50000, cooperativity between the subunits) [Sloane 2004]
pH optimum in Escherichia coli: 6.5 (Mn2+-activated reaction) [Guchhait 1974b]; 8 (Mg2+-activated reaction) [Guchhait 1974b]; 8 (assay at) [Blanchard 1999b, Sloane 2001, Janiyani 2001, Sloane 2004]; 7.3 (assay at) [Lee 2008]
Temperature optimum in Escherichia coli: 25 °C (assay at) [Blanchard 1999b, Levert 2000, Sloane 2001, Janiyani 2001, Sloane 2004]; 37 °C (assay at) [Sloane 2004]; 30 °C (assay at) [Lee 2008]
Thermal stability in Escherichia coli: glycerol protects against thermal inactivation [Climent 1986]
Stability in Escherichia coli: glycerol protects against thermal inactivation [Climent 1986]
Crystal structure in Escherichia coli: X-ray structure, native and E288K mutant enzyme, both complexed with ATP [Thoden 2000]; x-ray structure [Janiyani 2001]; sitting-drop vapor diffusion method, crystallization of mutant enzyme E23R and F363A [Shen 2006]; enzyme in complex with ATP analogues AMP-PNP and ADP-CF2P, hanging drop vapour diffusion, from 0.1 M Bis-Tris, pH 6.5, 0.2 M CaCl2, 45% methylpentanediol, and 10% ethylene glycol or 0.1 M KCl, 3-8% PEG 8000 and 20% ethylene glycol, respectively, X-ray diffraction structure determination and analysis at 2.05 and 2.69 A resolution, respectively, structure modelling [Mochalkin 2008]; wild-type Escherichia coli biotin carboxylase and mutant E296A in complex with its substrates biotin, bicarbonate, and Mg-ADP, at 2.0 A resolution. Residue Glu296 is the general base that extracts the proton from bicarbonate, and Arg338 is the residue that stabilizes the enolate biotin intermediate in the carboxylation reaction. The B domain of biotin carboxylase is positioned closer to the active site, leading to a 2-A shift in the bound position of the adenine nucleotide and bringing it near the bicarbonate for catalysis. One of the oxygenatoms of bicarbonate is located in the correct position to initiate the nucleophilic attack on ATP to form the carboxyphosphate intermediate. The phosphate group, derived from decomposition of carboxyphosphate, is the general base that extracts the proton on this N1 atom [Chou 2009]; in complex with inhibitors 6-(2,6-dibromophenyl)pyrido[2,3-d]pyrimidine-2,7-diamine and 6-(2,6-methoxyphenyl)pyrido[2,3-d]pyrimidine-2,7-diamine [Miller 2009]; in absence and presence of ATP. Upon ATP binding, the central B-domain closes. Residues G165 and G166 play a role in ATP binding [Bordelon 2009]; sitting drop vapor diffusion method, using 17% (w/v) PEG3350 and 0.14 M CaCl2, (in complex with two ADP and two Ca2+ ions), or 0.1 M Bis-tris (pH 6.2), 15% (w/v) PEG3350, 0.1 M NH4Cl, and 5% (w/v) n-octyl-beta-D-glucoside (in complex with two ADP and one Mg2+ ion), or 18% (w/v) PEG3350, 0.17 M CsCl, and 4% (v/v) methanol (R16E mutant in complex with bicarbonate and Mg2+-ADP) [Chou 2011]; in complex with biotinylated biotin carboxyl carrier protein, sitting drop vapor diffusion method, using 0.2 M ammonium sulfate, 0.1 M Bis-Tris (pH 6.5), and 25% (w/v) PEG 3350 [Broussard 2013]; in-silico docking studies of amino-oxazole inhibitors [Brylinski 2014]
Cloning in Escherichia coli: expression in Escherichia coli BL21(DE3)pLysS [Blanchard 1999b]; overexpression in Escherichia coli JM109 [Kazuta 1998]; accC gene, overexpression in Escherichia coli [Janiyani 2001]; overexpression system [Sloane 2004]; gene accC, expression in Escherichia coli strain BL21-AI as His-tagged enzyme [Mochalkin 2008]; expression of the His-tagged biotinoyl domain in Escherichia coli strain AVB101 [Lee 2008]
Purification in Escherichia coli: wild-type and mutant enzymes [Blanchard 1999b, Levert 2000]; wild-type and mutant, overexpressed BC [Kazuta 1998]; native and E288K mutant enzyme [Thoden 2000]; hybrid dimers composed of one subunit having an active site mutation and a second with a wild-type active site [Janiyani 2001]; recombinant His-tagged enzyme from Escherichia coli strain BL21-AI by nickel affinity chromatography and gel filtration [Mochalkin 2008]; recombinant His-tagged biotinoyl domain from Escherichia coli strain AVB101 by nickel affinity chromatography and gel filtration [Lee 2008]; partial purification [Smith 2012]; nickel affinity chromatography and gel filtration [Broussard 2013]
Application in Escherichia coli: medicine (the three biotin carboxylase mutants M169K, R338Q and R338S are used for study in order to mimic the disease-causing mutations M204K and R374Q of propionyl-CoA carboxylase and R385S of 3-methylcrotonyl-CoA carboxylase, which are mutations found in propionic acidemia or methylcrotonylglycinuria patients) [Sloane 2004]
Names used in Escherichia coli: member of the ATP-grasp superfamily [Blanchard 1999b]; biotin carboxylase (component of acetyl CoA carboxylase) [Blanchard 1999c]; belongs to the ATP-grasp superfamily [Thoden 2000]; ATP-grasp superfamily [Sloane 2001]; BirA [Lee 2008]; AccC [Smith 2012]

Protein in Homo sapiens: contains isozymes ACC1 and ACC2 [Lee 2008]; ACACB (O00763) [Cho 2010]; component of pyruvate carboxylase [Monnot 2009]
Natural substrates and products in Homo sapiens: ATP + biotin-carboxyl-carrier protein + CO2 -> ADP + phosphate + carboxybiotin-carboxyl-carrier protein (The overall acetyl-CoA carboxylase, ACC, reaction proceeds by a two-step mechanism. The first half-reaction is carried out by the biotin carboxylase and involves the ATP-dependent carboxylation of biotin, in which bicarbonate serves as the CO2 source. The carboxyl transferase catalyzes the second half-reaction in which the carboxyl group is transferred from biotin to acetyl-CoA to produce malonyl-CoA, the biotinoyl domain performs a critical function by transferring the activated carboxyl group from the biotin carboxylase domain to the carboxyl transferase domain, overview) [Lee 2008]
Substrates and products in Homo sapiens: ATP + biotin-carboxyl-carrier protein + CO2 -> ADP + phosphate + carboxybiotin-carboxyl-carrier protein (biotin is covalently attached to a protein called the biotin-carboxyl-carrier protein. In mammals, these proteins comprise different domains in a single polypeptide chain, biotin must be attached to ACC to produce a functional enzyme) [Lee 2008]; mechanism of ACC holoenzyme function, structure of the biotinoyl domain of isozyme ACC2, overview [Lee 2008]
Cofactors in Homo sapiens: ATP (ATP-dependent) [Lee 2008]
Metals and ions in Homo sapiens: Mg2+ [Lee 2008]
Inhibitors (-) in Homo sapiens: soraphen A (macrocyclic polyketide natural product, binds to the binding site of phosphorylated Ser222, implying that its inhibition mechanism is the same as that of phosphorylation by AMP-activated protein kinase) [Cho 2010]
Variants in Homo sapiens: V927A/I931M/M932N/T933Q (site-directed mutagenesis, substitution of four amino acids in the vicinity of human MKM motif in analogy to the Escherichia coli biotinylation site) [Lee 2008]; identification of mutations of the pyruvate carboxylase gene that cause pyruvate carboxylase deficiency. Deficiency form A results from association of two missense mutations located in biotin carboxylase or carboxyltransferase N-terminal part domains. Although most pyruvate carboxylase mutations are suggested to interfere with biotin metabolism, none of the pyruvate carboxylase-deficient patients tested is biotin-responsive [Monnot 2009]
Subunits in Homo sapiens: 3D structure of the hACC2 biotinoyl domain, geometry of the consensus Met-Lys-Met, MKM, motif, overview. The biotin group of hACC2 does not affect the structure of the biotinoyl domain, the human enzyme does not possess a thumb structure. Binding pattern and interacting surfaces for the ACC2 biotinoyl domain with Escherichia coli BirA enzyme, overview [Lee 2008]
Crystal structure in Homo sapiens: crystal structures of the biotin carboxylase domain of human acetyl-CoA carboxylase ACC2 phosphorylated by AMP-activated protein kinase AMPK. The phosphorylated Ser222 binds to the putative dimer interface of biotin carboxylase, disrupting polymerization and providing the molecular mechanism of inactivation by AMPK. The structure of the biotin carboxylase domain in complex with soraphen A, a macrocyclic polyketide natural product, shows that the compound binds to the binding site of phosphorylated Ser222, implying that its inhibition mechanism is the same as that of phosphorylation by AMPK [Cho 2010]
Cloning in Homo sapiens: expression of wild-type and mutant His-tagged biotinoyl domains in Escherichia coli strain AVB101 [Lee 2008]
Purification in Homo sapiens: recombinant wild-type and mutant His-tagged biotinoyl domains from Escherichia coli strain AVB101 by nickel affinity chromatography and gel filtration [Lee 2008]
Application in Homo sapiens: medicine (identification of mutations of the pyruvate carboxylase gene that cause pyruvate carboxylase deficiency. Deficiency form A results from association of two missense mutations located in biotin carboxylase or carboxyltransferase N-terminal part domains. Although most pyruvate carboxylase mutations are suggested to interfere with biotin metabolism, none of the pyruvate carboxylase-deficient patients tested is biotin-responsive) [Monnot 2009]
Names used in Homo sapiens: biotinoyl domain of acetyl-CoA carboxylase [Lee 2008]

Protein in Staphylococcus aureus: studied in [Mochalkin 2008, Brylinski 2014]; A0A0H3JUV1 (component of pyruvate carboxylase) [Yu 2009]
Natural substrates and products in Staphylococcus aureus: ATP + biotin-carboxyl-carrier protein + CO2 -> ADP + phosphate + carboxybiotin-carboxyl-carrier protein [Mochalkin 2008]
Substrates and products in Staphylococcus aureus: active site structure, substrate binding and structure-function relationship analysis, overview [Mochalkin 2008]
Cofactors in Staphylococcus aureus: ATP [Mochalkin 2008]
Metals and ions in Staphylococcus aureus: Mg2+ (binding sites structure) [Mochalkin 2008]
Activators (+) in Staphylococcus aureus: biotin (substrate-induced synergism, the reaction in presence of biotin is 1100fold faster than in its absence) [Mochalkin 2008]; acetyl-CoA (allosteric activator of holoenzyme. Acetyl-CoA promotes a conformation for the dimer of the biotin carboxylase domain of pyruvate carboxylase that might be catalytically more competent) [Yu 2009]
Inhibitors (-) in Staphylococcus aureus: docking studies of amino-oxazole inhibitors to biotin carboxylase from Escherichia coli, Haemophilus influenzae, Pseudomonas aeruginosa, Enterococcus faecalis, Staphylococcus aureus and others. Binding of the amino-oxazole anchor is stabilized by a network of hydrogen bonds to residues 201, 202 and 204. Halogenated aromatic moieties attached to the amino-oxazole scaffold enhance interactions with a hydrophobic pocket formed by residues 157, 169, 171 and 203. Larger substituents reach deeper into the binding pocket to form additional hydrogen bonds with the side chains of residues 209 and 233 [Brylinski 2014]
Subunits in Staphylococcus aureus: dimer (homodimer) [Mochalkin 2008]
Crystal structure in Staphylococcus aureus: recombinant enzyme in complex with ATP analogue AMP-PNP, sitting drop vapour diffusion, from 0.2 M KCl, 20% PEG 3350, and 20% ethylene glycol in the well solution, X-ray diffraction structure determination and analysis at 2.10, structure modelling [Mochalkin 2008]; in complex with acetyl-CoA. Acetyl-CoA promotes a conformation for the dimer of the biotin carboxylase domain of pyruvate carboxylase that might be catalytically more competent [Yu 2009]; in-silico docking studies of amino-oxazole inhibitors [Brylinski 2014]
Cloning in Staphylococcus aureus: gene accC, overexpression in Escherichia coli strain BL21(DE3) as His-tagged enzyme [Mochalkin 2008]
Purification in Staphylococcus aureus: recombinant His-tagged enzyme from Escherichia coli strain BL21(DE3) by nickel affinity chromatography and gel filtration [Mochalkin 2008]
Names used in Staphylococcus aureus: biotin carboxylase (component of pyruvate carboxylase) [Yu 2009]

References:
[Tipton 1988] Tipton, P.A.; Cleland, W.W. Catalytic mechanism of biotin carboxylase: steady-state kinetic investigation (1988), Biochemistry, 27, 4317-4325.
[Guchhait 1975] Guchhait, R.B.; Polakis, S.E.; Lane, M.D. Biotin carboxylase component of acetyl-CoA carboxylase from Escherichia coli (1975), Methods Enzymol., 35B, 25-31.
[Climent 1986] Climent, I.; Rubio, V. ATPase activity of biotin carboxylase provides evidence for initial activation of HCO3- by ATP in the carboxylation of biotin (1986), Arch. Biochem. Biophys., 251, 465-470.
[Guchhait 1974b] Guchhait, R.B.; Polakis, S.E.; Dimroth, P.; Stoll, E.; Moss, J.; Lane, M.D. Acetyl coenzyme A carboxylase system of Escherichia coli. Purification and properties of the biotin carboxylase, carboxyltransferase, and carboxyl carrier protein components (1974), J. Biol. Chem., 249, 6633-6645.
[Dimroth 1970] Dimroth, P.; Guchhait, R.B.; Stoll, E.; Lane, M.D. Enzymatic carboxylation of biotin: molecular and catalytic properties of a component enzyme of acetyl CoA carboxylase (1970), Proc. Natl. Acad. Sci. USA, 67, 1353-1360.
[Kondo 1991] Kondo, H.; Shiratsuchi, K.; Yoshimoto, T.; Masuda, T.; Kitazono, A.; Tsuru, D.; Anai, M.; Sekiguchi, M.; Tanabe, T. Acetyl-CoA carboxylase from Escherichia coli: gene organization and nucleotide sequence of the biotin carboxylase subunit (1991), Proc. Natl. Acad. Sci. USA, 88, 9730-9733.
[Waldrop 1994b] Waldrop, G.L.; Rayment, I.; Holden, H.M. Three-dimensional structure of the biotin carboxylase subunit of the acetyl-CoA carboxylase (1994), Biochemistry, 33, 10249-10256.
[Blanchard 1999b] Blanchard, C.Z.; Lee, Y.M.; Frantom, P.A.; Waldrop, G.L. Mutations at four active site residues of biotin carboxylase abolish substrate-induced synergism by biotin (1999), Biochemistry, 38, 3393-3400.
[Levert 2000] Levert, K.L.; Lloyd, R.B.; Waldrop, G.L. Do cysteine 230 and lysine 238 of biotin carboxylase play a role in the activation of biotin? (2000), Biochemistry, 39, 4122-4128.
[Kazuta 1998] Kazuta, Y.; Tokunaga, E.; Aramaki, E.; Kondo, H. Identification of lysine-238 of Escherichia coli biotin carboxylase as an ATP-binding residue (1998), FEBS Lett., 427, 377-380.
[Blanchard 1999c] Blanchard, C.Z.; Chapman-Smith, A.; Wallace, J.C.; Waldrop, G.L. The biotin domain peptide from the biotin carboxyl carrier protein of Escherichia coli acetyl-CoA carboxylase causes a marked increase in the catalytic efficiency of biotin carboxylase and carboxyltransferase relative to free biotin (1999), J. Biol. Chem., 274, 31767-31769.
[Thoden 2000] Thoden, J.B.; Blanchard, C.Z.; Holden, H.M.; Waldrop, G.L. Movement of the biotin carboxylase B-domain as a result of ATP binding (2000), J. Biol. Chem., 275, 16183-16190.
[Sloane 2001] Sloane, V.; Blanchard, C.Z.; Guillot, F.; Waldrop, G.L. Site-directed mutagenesis of ATP binding residues of biotin carboxylase. Insight into the mechanism of catalysis (2001), J. Biol. Chem., 276, 24991-24996.
[Janiyani 2001] Janiyani, K.; Bordelon, T.; Waldrop, G.L.; Cronan, J.E., Jr. Function of Escherichia coli biotin carboxylase requires catalytic activity of both subunits of the homodimer (2001), J. Biol. Chem., 276, 29864-29870.
[Sloane 2004] Sloane, V.; Waldrop, G.L. Kinetic characterization of mutations found in propionic acidemia and methylcrotonylglycinuria: Evidence for cooperativity in biotin carboxylase (2004), J. Biol. Chem., 279, 15772-15778.
[Shen 2006] Shen, Y.; Chou, C.Y.; Chang, G.G.; Tong, L. Is dimerization required for the catalytic activity of bacterial biotin carboxylase? (2006), Mol. Cell, 22, 807-818.
[Nilsson Lill 2008] Nilsson Lill, S.O.; Gao, J.; Waldrop, G.L. Molecular dynamics simulations of biotin carboxylase (2008), J. Phys. Chem. B, 112, 3149-3156.
[Mochalkin 2008] Mochalkin, I.; Miller, J.R.; Evdokimov, A.; Lightle, S.; Yan, C.; Stover, C.K.; Waldrop, G.L. Structural evidence for substrate-induced synergism and half-sites reactivity in biotin carboxylase (2008), Protein Sci., 17, 1706-1718.
[Lee 2008] Lee, C.K.; Cheong, H.K.; Ryu, K.S.; Lee, J.I.; Lee, W.; Jeon, Y.H.; Cheong, C. Biotinoyl domain of human acetyl-CoA carboxylase: Structural insights into the carboxyl transfer mechanism (2008), Proteins, 72, 613-624.
[Cho 2010] Cho, Y.S.; Lee, J.I.; Shin, D.; Kim, H.T.; Jung, H.Y.; Lee, T.G.; Kang, L.W.; Ahn, Y.J.; Cho, H.S.; Heo, Y.S. Molecular mechanism for the regulation of human ACC2 through phosphorylation by AMPK (2010), Biochem. Biophys. Res. Commun., 391, 187-192.
[Monnot 2009] Monnot, S.; Serre, V.; Chadefaux-Vekemans, B.; Aupetit, J.; Romano, S.; De Lonlay, P.; Rival, J.M.; Munnich, A.; Steffann, J.; Bonnefont, J.P. Structural insights on pathogenic effects of novel mutations causing pyruvate carboxylase deficiency (2009), Hum. Mutat., 30, 734-740.
[Chou 2009] Chou, C.Y.; Yu, L.P.; Tong, L. Crystal structure of biotin carboxylase in complex with substrates and implications for its catalytic mechanism (2009), J. Biol. Chem., 284, 11690-11697.
[Miller 2009] Miller, J.R.; Dunham, S.; Mochalkin, I.; Banotai, C.; Bowman, M.; Buist, S.; Dunkle, B.; Hanna, D.; Harwood, H.J.; Huband, M.D.; Karnovsky, A.; Kuhn, M.; Limberakis, C.; Liu, J.Y.; Mehrens, S.; Mueller, W.T.; Narasimhan, L.; Ogden, A.; Ohren, J.; Prasad, J.V.; Shelly, J.A.; Skerlos, L.; Sulavik, M.; Thomas, A class of selective antibacterials derived from a protein kinase inhibitor pharmacophore (2009), Proc. Natl. Acad. Sci. USA, 106, 1737-1742.
[Bordelon 2009] Bordelon, T.; Nilsson Lill, S.; Waldrop, G. The utility of molecular dynamics simulations for understanding site-directed mutagenesis of glycine residues in biotin carboxylase (2009), Proteins Struct. Funct. Bioinform., 74, 808-819.
[Yu 2009] Yu, L.P.; Xiang, S.; Lasso, G.; Gil, D.; Valle, M.; Tong, L. A symmetrical tetramer for S. aureus pyruvate carboxylase in complex with coenzyme A (2009), Structure, 17, 823-832.
[Tong 2013] Tong, L. Structure and function of biotin-dependent carboxylases (2013), Cell. Mol. Life Sci., 70, 863-891.
[Smith 2012] Smith, A.C.; Cronan, J.E. Dimerization of the bacterial biotin carboxylase subunit is required for acetyl coenzyme A carboxylase activity in vivo (2012), J. Bacteriol., 194, 72-78.
[Chou 2011] Chou, C.Y.; Tong, L. Structural and biochemical studies on the regulation of biotin carboxylase by substrate inhibition and dimerization (2011), J. Biol. Chem., 286, 24417-24425.
[Novak 2011] Novak, B.; Moldovan, D.; Waldrop, G.; De Queiroz, M. Behavior of the ATP grasp domain of biotin carboxylase monomers and dimers studied using molecular dynamics simulations (2011), Proteins, 79, 622-632.
[Broussard 2013] Broussard, T.C.; Kobe, M.J.; Pakhomova, S.; Neau, D.B.; Price, A.E.; Champion, T.S.; Waldrop, G.L. The three-dimensional structure of the biotin carboxylase-biotin carboxyl carrier protein complex of E. coli acetyl-CoA carboxylase (2013), Structure, 21, 650-657.
[Brylinski 2014] Brylinski, M.; Waldrop, G.L. Computational redesign of bacterial biotin carboxylase inhibitors using structure-based virtual screening of combinatorial libraries (2014), Molecules, 19, 4021-4045 .